MNXR130275: aldehyde dehydrogenase [NAD(P)+]

Reaction: 2 H(+) + pentanoate + NADPH = NADP(+) + pentanal + H2O
Mass and charge balanced.
Compounds:
- H(+) (MNXM1; mnx:PROTON), H, charge 1, SMILES [H+]
- pentanoate (MNXM3382; chebi:31011), C5H9O2, charge -1, SMILES CCCCC(=O)[O-]
- NADPH (MNXM738702; chebi:57783), C21H26N7O17P3, charge -4, SMILES NC(=O)C1=CN([C@@H]2O[C@H](COP(=O)([O-])OP(=O)([O-])OC[C@H]3O[C@@H](N4C=NC5=C4N=CN=C5N)[C@H](OP(=O)([O-])[O-])[C@@H]3O)[C@@H](O)[C@H]2O)C=CC1
- NADP(+) (MNXM5; chebi:58349), C21H25N7O17P3, charge -3, SMILES NC(=O)C1=CC=C[N+]([C@@H]2O[C@H](COP(=O)([O-])OP(=O)([O-])OC[C@H]3O[C@@H](N4C=NC5=C4N=CN=C5N)[C@H](OP(=O)([O-])[O-])[C@@H]3O)[C@@H](O)[C@H]2O)=C1
- pentanal (MNXM730613; chebi:84069), C5H10O, charge 0, SMILES CCCCC=O
- H2O (WATER; mnx:WATER), H2O, charge 0, SMILES [H]O[H]
EC numbers: 1.2.1.19 (aminobutyraldehyde dehydrogenase); 1.2.1.3 (aldehyde dehydrogenase (NAD(+))); 1.2.1.5 (aldehyde dehydrogenase [NAD(P)(+)])

The same reaction in each source database:
- Rhea 76663: pentanal + NADP(+) + H2O = pentanoate + NADPH + 2 H(+)
- SABIO-RK 11135: H2O + NADP+ + Pentanal = H+ + NADPH + Pentanoate
- ModelSEED rxn36641 (aldehyde dehydrogenase [NAD(P)+]; ALDEHYDE-DEHYDROGENASE-NADORNOP+-RXN.c.metaexp.CPD-9053_NADP_NADPH_VALERATE; ALDH; aldehyde:NAD(P)+ oxidoreductase): H2O + NADP + pentanal = NADPH + 2 H+ + Valerate
